Organism: Saccharolobus islandicus (strain M.16.4 / Kamchatka #3) (Sulfolobus islandicus)

Sub-pathway: 5-amino-1-(5-phospho-D-ribosyl)imidazole from N(2)-formyl-N(1)-(5-phospho-D-ribosyl)glycinamide
Step 1 of 2: Phosphoribosylformylglycinamidine synthase subunit PurL, gene purL (M164_1500), UniProt C4KHN7, EC 6.3.5.3
  N(2)-formyl-N(1)-(5-phospho-beta-D-ribosyl)glycinamide + L-glutamine + ATP + H2O = 2-formamido-N(1)-(5-O-phospho-beta-D-ribosyl)acetamidine + L-glutamate + ADP + phosphate + H(+) [RHEA:17129]
  Location: Cytoplasm
  Evidence for the pathway: by sequence model

Pathway: IMP biosynthesis via de novo pathway (purine metabolism) in Saccharolobus islandicus (strain M.16.4 / Kamchatka #3) (Sulfolobus islandicus).
